Organism: Niallia circulans (Bacillus circulans)

Member: Pyridoxal 5'-phosphate synthase subunit PdxS, gene pdxS, UniProt Q8L1A8, EC 4.3.3.6
  aldehydo-D-ribose 5-phosphate + D-glyceraldehyde 3-phosphate + L-glutamine = pyridoxal 5'-phosphate + L-glutamate + phosphate + 3 H2O + H(+) [RHEA:31507]
  Evidence for the pathway: by sequence model
Member: Pyridoxal 5'-phosphate synthase subunit PdxT, gene pdxT, UniProt Q8L1A7, EC 4.3.3.6, 3.5.1.2
  aldehydo-D-ribose 5-phosphate + D-glyceraldehyde 3-phosphate + L-glutamine = pyridoxal 5'-phosphate + L-glutamate + phosphate + 3 H2O + H(+) [RHEA:31507]
  L-glutamine + H2O = L-glutamate + NH4(+) [RHEA:15889]
  Function: Catalyzes the hydrolysis of glutamine to glutamate and ammonia as part of the biosynthesis of pyridoxal 5'-phosphate. The resulting ammonia molecule is channeled to the active site of PdxS.
  Evidence for the pathway: by sequence model

Pathway: pyridoxal 5'-phosphate biosynthesis (cofactor biosynthesis) in Niallia circulans (Bacillus circulans).
